Pisatin (cpd07402) in ModelSEED biochemistry

formula C17H14O6, charge 0, mass 314.0; SMILES COc1ccc2c(c1)OC[C@]1(O)c3cc4c(cc3O[C@H]21)OCO4; InChIKey LZMRDTLRSDRUSU-SJORKVTESA-N

Synonyms: (+)-Pisatin; (+)-pisatin; (6aR,12aR)-3-methoxy-6H-[1.3]-dioxolo[5,6][1]benzofuro[3,2-c]chromen-6a(12aH)-ol; (6aR,cis)-3-methoxy-6H-(1,3)dioxolo(3,2-c)(1)benzopyran-6a(12aH)-ol; (6aR,cis)-6a-hydroxy-3-methoxy-8,9-methylenedioxy peterocarpan; 6a-hydroxy-3-methoxy-8,9-methylenedioxypterocarpan

KEGG C10516; MetaCyc CPD-3944; ChEBI 67347

Formed in:
- (+)-6a-Hydroxymaackiain <=> Pisatin (rxn07564)
- S-Adenosyl-L-methionine + (+)-6a-Hydroxymaackiain <=> S-Adenosyl-homocysteine + H+ + Pisatin (rxn23885, EC 2.1.1.270)
Consumed in:
- O2 + Pisatin + Reduced flavin <=> H2O + Formaldehyde + H+ + Flavin + (+)-6a-Hydroxymaackiain (rxn46685)